L-threonine degradation via oxydo-reductase pathway in Burkholderia ambifaria (strain MC40-6)

Class: Amino-acid degradation

Sub-pathway: glycine from L-threonine
Step 1 of 2: L-threonine 3-dehydrogenase, gene tdh (BamMC406_3116), UniProt B1YXP0, EC 1.1.1.103
  L-threonine + NAD(+) = (2S)-2-amino-3-oxobutanoate + NADH + H(+) [RHEA:13161]
  Cofactors: Zn(2+)
  Location: Cytoplasm
  Function: Catalyzes the NAD(+)-dependent oxidation of L-threonine to 2-amino-3-ketobutyrate.
  Evidence for the pathway: by sequence model
